Model of the recruitment of DNA damage response (DDR) proteins to phosphorylated HP1 at damaged sites
The Emerging Role of HP1 in the DNA Damage Response . Christoffel Dinant, et al. Mol Cell Biol. 2009 Dec;29(24):6335-6340. PMC2786877, F3

Model of the recruitment of DNA damage response (DDR) proteins to phosphorylated HP1 at damaged sites. Shown is the graphical representation of nucleosomes (histone octamer in purple, DNA in blue) containing H3K9 methylation (yellow circles) to which HP1 is bound (green). DNA damage (indicated by DSB) could trigger the CSD-dependent binding of HP1 to chromatin directly (upper pathway). In this scenario, damage-bound HP1 is phosphorylated (indicated by P), which may allow phosphorylation-dependent interactions with DDR proteins (in yellow) containing, for instance, a BRCT or FHA domain. Alternatively, the binding of HP1 could be preceded by the binding of a damage-binding protein containing a PXVXL motif (indicated in red in the lower pathway). This protein subsequently recruits HP1 through interactions between the PXVXL motif and the CSD of HP1. After that, phosphorylated HP1 may have phosphorylation-dependent interactions with DDR proteins.
